Vehicle Emissions (part 8 of 8)
Mus musculus, Comparative Toxicogenomics Database, MeSH D001335

- Vehicle Emissions results in decreased glutathione peroxidase activity, in Lung (PMID 30641076)
- [DAPP1 protein affects the susceptibility to Vehicle Emissions] which affects hypersensitivity, in Lung (PMID 31869344)
- [Vehicle Emissions results in increased abundance of Particulate Matter] promotes the reaction [OVAL protein results in increased immunoglobulin production involved in immunoglobulin-mediated immune response], in Serum (PMID 24365139)
- [Vehicle Emissions results in increased abundance of Particulate Matter] which results in increased inflammatory response, in Lung (PMID 25389146)
- Vehicle Emissions results in increased inflammatory response, in Lung (PMID 30530184)
- Vehicle Emissions promotes the reaction [OVAL protein results in increased inflammatory response to antigenic stimulus], in Lung (PMID 28495853)
- [Vehicle Emissions results in increased abundance of Particulate Matter] promotes the reaction [OVAL protein results in increased inflammatory response to antigenic stimulus], in Lung (PMID 24365139)
- Acetylcysteine inhibits the reaction [Vehicle Emissions results in increased leukocyte migration], in Lung (PMID 17620185)
- CCR2 gene mutant form inhibits the reaction [Vehicle Emissions results in increased leukocyte migration], in Lung, Monocytes (PMID 21906792)
- CCR6 gene mutant form inhibits the reaction [Vehicle Emissions results in increased leukocyte migration], in Lung, Monocytes (PMID 21906792)
- Vehicle Emissions results in increased leukocyte migration, in Lung, Monocytes (PMID 21906792)
- Vehicle Emissions results in increased leukocyte migration, in Lung (PMID 15798890, 17620185)
- TREM2 protein affects the reaction [[[Vehicle Emissions results in increased abundance of Particulate Matter] which results in increased leukocyte migration involved in immune response] which results in increased neutrophil migration], in Lung (PMID 33222683)
- [Vehicle Emissions results in increased abundance of Particulate Matter] which results in increased leukocyte migration involved in immune response, in Lung (PMID 33222683)
- [3-methyladenine co-treated with Taurine] inhibits the reaction [Vehicle Emissions results in increased leukocyte migration involved in inflammatory response], in Lung (PMID 29078374)
- CMKLR1 protein affects the reaction [Vehicle Emissions results in increased leukocyte migration involved in inflammatory response], in Lung (PMID 26773141)
- Dexamethasone inhibits the reaction [[Vehicle Emissions results in increased abundance of Particulate Matter] which results in increased leukocyte migration involved in inflammatory response], in Pulmonary Alveoli (PMID 39067743)
- lupeol inhibits the reaction [[Vehicle Emissions results in increased abundance of Particulate Matter] which results in increased leukocyte migration involved in inflammatory response], in Pulmonary Alveoli (PMID 39067743)
- Vehicle Emissions affects leukocyte migration involved in inflammatory response, in Lung (PMID 23147376)
- Vehicle Emissions promotes the reaction [Antigens, Dermatophagoides results in increased leukocyte migration involved in inflammatory response], in Lung (PMID 24060272)
- [Vehicle Emissions results in increased abundance of Particulate Matter] promotes the reaction [OVAL protein results in increased leukocyte migration involved in inflammatory response], in Lung, Eosinophils, Lymphocytes, Neutrophils, Macrophages (PMID 24365139)
- [Vehicle Emissions results in increased abundance of Particulate Matter] which results in increased leukocyte migration involved in inflammatory response, in Lung (PMID 33525689)
- [Vehicle Emissions results in increased abundance of Particulate Matter] which results in increased leukocyte migration involved in inflammatory response, in Pulmonary Alveoli (PMID 39067743)
- [[Vehicle Emissions results in increased abundance of Particulate Matter] which results in increased leukocyte migration involved in inflammatory response] which affects macrophage migration, in Lung (PMID 33525689)
- [[Vehicle Emissions results in increased abundance of Particulate Matter] which results in increased leukocyte migration involved in inflammatory response] which results in increased neutrophil migration, in Lung (PMID 33222683, 33525689)
- [[Vehicle Emissions results in increased abundance of Particulate Matter] which results in increased uptake of Particulate Matter] which results in increased leukocyte migration involved in inflammatory response, in Lung (PMID 33525689)
- Vehicle Emissions results in increased leukocyte migration involved in inflammatory response, in Lung (PMID 15279835, 17656681, 24060272)
- Vehicle Emissions results in increased lipid oxidation, in Olfactory Bulb (PMID 27865893)
- Vehicle Emissions results in increased lipid oxidation, in Hippocampus (PMID 27865893)
- Vehicle Emissions results in increased lipid oxidation, in Cerebellum (PMID 27865893)
- Vehicle Emissions results in increased lipid oxidation, in Corpus Striatum (PMID 27865893)
- [Vehicle Emissions results in increased lipid oxidation] which results in increased abundance of Malondialdehyde, in Olfactory Bulb (PMID 27865893)
- [Vehicle Emissions results in increased lipid oxidation] which results in increased abundance of Malondialdehyde, in Hippocampus (PMID 27865893)
- [Vehicle Emissions results in increased lipid oxidation] which results in increased abundance of Malondialdehyde, in Cerebellum (PMID 27865893)
- [Vehicle Emissions results in increased lipid oxidation] which results in increased abundance of Malondialdehyde, in Corpus Striatum (PMID 27865893)
- [Vehicle Emissions results in increased abundance of Particulate Matter] which results in increased locomotion involved in locomotory behavior (PMID 38056096)
- Vehicle Emissions results in decreased lymphocyte chemotaxis, in Lung (PMID 28655636)
- Dexamethasone inhibits the reaction [[Vehicle Emissions results in increased abundance of Particulate Matter] which results in increased lymphocyte proliferation], in Lung (PMID 39067743)
- lupeol inhibits the reaction [[Vehicle Emissions results in increased abundance of Particulate Matter] which results in increased lymphocyte proliferation], in Lung (PMID 39067743)
- [Vehicle Emissions results in increased abundance of Particulate Matter] which results in increased lymphocyte proliferation, in Lung (PMID 39067743)
- Vehicle Emissions results in increased macrophage migration, in Lung (PMID 30530184)
- [Vehicle Emissions results in increased abundance of Particulate Matter] which affects maintenance of location, in Cerebellum, Purkinje Cells (PMID 38056096)
- [[Ozone results in increased oxidation of Vehicle Emissions] which results in increased chemical synthesis of Aerosols] which affects maternal behavior (PMID 25361045)
- [[Vehicle Emissions results in increased abundance of Particulate Matter] which affects regulation of mitochondrial membrane potential] which results in increased membrane depolarization, in Testis, Epithelial Cells, Cell Line, Transformed, Mitochondria (PMID 38768936)
- astaxanthine inhibits the reaction [[Vehicle Emissions results in increased abundance of Particulate Matter] which results in increased microglial cell activation], in Microglia, Cell Line (PMID 33008094)
- [Vehicle Emissions results in increased abundance of Particulate Matter] which results in increased microglial cell activation, in Microglia, Cell Line (PMID 33008094)
- [Vehicle Emissions results in increased abundance of Particulate Matter] which results in increased microglial cell proliferation, in Corpus Callosum (PMID 34214084)
- [Vehicle Emissions results in increased abundance of Particulate Matter] which results in decreased mitochondrion organization, in Myocytes, Cardiac, Cell Line, Mitochondria (PMID 36246901)
- [Vehicle Emissions results in increased abundance of Ozone] which results in increased monocyte extravasation, in Pulmonary Alveoli (PMID 21355040)
- [Vehicle Emissions results in increased abundance of Particulate Matter] which affects myelin maintenance, in Corpus Callosum (PMID 34214084)
- [Vehicle Emissions results in increased abundance of Particulate Matter] which affects myelin maintenance, in Internal Capsule (PMID 34214084)
- [[Vehicle Emissions results in increased abundance of Particulate Matter] which affects myelin maintenance] which results in increased degradation of MBP protein, in Corpus Callosum (PMID 34214084)
- [[Vehicle Emissions results in increased abundance of Particulate Matter] which affects myelin maintenance] which results in increased degradation of MBP protein, in Internal Capsule (PMID 34214084)
- [Vehicle Emissions results in increased abundance of Particulate Matter] inhibits the reaction [[Oleic Acid co-treated with Pyruvic Acid] results in increased NADH dehydrogenase (ubiquinone) activity], in Liver, Mitochondria (PMID 31340670)
- Vehicle Emissions results in increased negative regulation of brood size (PMID 28097517)
- [Streptozocin co-treated with Vehicle Emissions] affects negative regulation of superoxide dismutase activity, in Lung (PMID 23147376)
- Vehicle Emissions results in decreased neurogenesis, in Dentate Gyrus (PMID 33327933)
- [Vehicle Emissions results in increased abundance of Particulate Matter] which affects neurotransmitter metabolic process, in Frontal Lobe (PMID 38056096)
- [[Vehicle Emissions results in increased abundance of Particulate Matter] which affects neurotransmitter metabolic process] which results in decreased abundance of Choline, in Frontal Lobe (PMID 38056096)
- [[Vehicle Emissions results in increased abundance of Particulate Matter] which affects neurotransmitter metabolic process] which results in decreased abundance of gamma-Aminobutyric Acid, in Frontal Lobe (PMID 38056096)
- [[Vehicle Emissions results in increased abundance of Particulate Matter] which affects neurotransmitter metabolic process] which results in decreased abundance of Glutamine, in Frontal Lobe (PMID 38056096)
- [[Vehicle Emissions results in increased abundance of Particulate Matter] which affects neurotransmitter metabolic process] which results in decreased abundance of Homovanillic Acid, in Frontal Lobe (PMID 38056096)
- [[Vehicle Emissions results in increased abundance of Particulate Matter] which affects neurotransmitter metabolic process] which results in decreased abundance of Hydroxyindoleacetic Acid, in Frontal Lobe (PMID 38056096)
- [[Vehicle Emissions results in increased abundance of Particulate Matter] which affects neurotransmitter metabolic process] which results in decreased abundance of Kynurenine, in Frontal Lobe (PMID 38056096)
- [[Vehicle Emissions results in increased abundance of Particulate Matter] which affects neurotransmitter metabolic process] which results in decreased abundance of Leucine, in Frontal Lobe (PMID 38056096)
- [[Vehicle Emissions results in increased abundance of Particulate Matter] which affects neurotransmitter metabolic process] which results in decreased abundance of Lysine, in Frontal Lobe (PMID 38056096)
- [[Vehicle Emissions results in increased abundance of Particulate Matter] which affects neurotransmitter metabolic process] which results in decreased abundance of Methionine, in Frontal Lobe (PMID 38056096)
- [[Vehicle Emissions results in increased abundance of Particulate Matter] which affects neurotransmitter metabolic process] which results in decreased abundance of Phenylalanine, in Frontal Lobe (PMID 38056096)
- [[Vehicle Emissions results in increased abundance of Particulate Matter] which affects neurotransmitter metabolic process] which results in decreased abundance of Sarcosine, in Frontal Lobe (PMID 38056096)
- [[Vehicle Emissions results in increased abundance of Particulate Matter] which affects neurotransmitter metabolic process] which results in decreased abundance of Threonine, in Frontal Lobe (PMID 38056096)
- [[Vehicle Emissions results in increased abundance of Particulate Matter] which affects neurotransmitter metabolic process] which results in decreased abundance of Tryptophan, in Frontal Lobe (PMID 38056096)
- [[Vehicle Emissions results in increased abundance of Particulate Matter] which affects neurotransmitter metabolic process] which results in decreased abundance of Tyrosine, in Frontal Lobe (PMID 38056096)
- [Vehicle Emissions results in increased abundance of Ozone] which results in increased neutrophil extravasation, in Pulmonary Alveoli (PMID 21355040)
- Dexamethasone inhibits the reaction [[Vehicle Emissions results in increased abundance of Particulate Matter] which affects neutrophil homeostasis], in Lung (PMID 39067743)
- lupeol inhibits the reaction [[Vehicle Emissions results in increased abundance of Particulate Matter] which affects neutrophil homeostasis], in Lung (PMID 39067743)
- [Vehicle Emissions results in increased abundance of Particulate Matter] which affects neutrophil homeostasis, in Lung (PMID 39067743)
- Rosmarinic Acid inhibits the reaction [Vehicle Emissions results in increased neutrophil migration], in Lung (PMID 12684091)
- Vehicle Emissions analog promotes the reaction [lipopolysaccharide, E coli O55-B5 results in increased neutrophil migration], in Lung (PMID 12832678)
- [Vehicle Emissions results in increased abundance of Particulate Matter] which results in increased neutrophil migration, in Lung (PMID 25389146)
- Vehicle Emissions results in increased neutrophil migration, in Lung (PMID 12684091, 23808636)
- Dexamethasone inhibits the reaction [[[Vehicle Emissions results in increased abundance of Particulate Matter] which affects nitric oxide metabolic process] which results in increased abundance of Nitric Oxide], in Lung (PMID 39067743)
- lupeol inhibits the reaction [[[Vehicle Emissions results in increased abundance of Particulate Matter] which affects nitric oxide metabolic process] which results in increased abundance of Nitric Oxide], in Lung (PMID 39067743)
- [Vehicle Emissions results in increased abundance of Particulate Matter] which affects nitric oxide metabolic process, in Lung (PMID 39067743)
- [[Vehicle Emissions results in increased abundance of Particulate Matter] which affects nitric oxide metabolic process] which results in increased abundance of Nitric Oxide, in Lung (PMID 39067743)
- TLR4 gene mutant form promotes the reaction [Vehicle Emissions results in decreased olfactory learning] (PMID 29107071)
- Vehicle Emissions results in decreased olfactory learning (PMID 29107071)
- [Vehicle Emissions results in increased abundance of Particulate Matter] which affects peptidase activity, in Heart (PMID 29709705)
- [Vehicle Emissions results in increased abundance of Particulate Matter] which affects peptidase activity, in Liver (PMID 29709705)
- [Vehicle Emissions results in increased abundance of Particulate Matter] which affects peptidase activity, in Lung (PMID 29709705)
- [Streptozocin co-treated with Vehicle Emissions] affects positive regulation of apoptotic process, in Lung (PMID 23147376)
- Vehicle Emissions results in increased positive regulation of cardiac muscle hypertrophy in response to stress, in Myocytes, Cardiac (PMID 28751527)
- [Vehicle Emissions results in increased positive regulation of cardiac muscle hypertrophy in response to stress] which results in decreased expression of MIR133A-2 mRNA, in Myocytes, Cardiac (PMID 28751527)
- [Vehicle Emissions results in increased positive regulation of cardiac muscle hypertrophy in response to stress] which results in increased expression of PAMR1 mRNA, in Myocytes, Cardiac (PMID 28751527)
- [Vehicle Emissions results in increased positive regulation of cardiac muscle hypertrophy in response to stress] which results in increased expression of PTPRF mRNA, in Myocytes, Cardiac (PMID 28751527)
- [Vehicle Emissions results in increased abundance of Particulate Matter] promotes the reaction [OVAL protein results in increased positive regulation of lymphocyte chemotaxis], in Lung, Lymphocytes (PMID 24365139)
- [Vehicle Emissions results in increased abundance of Particulate Matter] promotes the reaction [OVAL protein results in increased positive regulation of macrophage chemotaxis], in Lung, Macrophages (PMID 24365139)
- Vehicle Emissions results in increased positive regulation of macrophage chemotaxis, in Lung (PMID 28655636)
- Gonadal Hormones deficiency promotes the reaction [Vehicle Emissions results in increased positive regulation of metalloendopeptidase activity], in Cerebral Cortex, Microvessels (PMID 33373663)
- Vehicle Emissions results in increased positive regulation of metalloendopeptidase activity, in Cerebral Cortex, Microvessels (PMID 33373663)
- Minocycline inhibits the reaction [Vehicle Emissions results in increased positive regulation of microglial cell activation], in Microglia, Cells, Cultured (PMID 27543421)
- Minocycline inhibits the reaction [[Vehicle Emissions results in increased positive regulation of microglial cell activation] which results in increased positive regulation of neuron death], in Cerebellar Cortex, Neurons, Cells, Cultured (PMID 27543421)
- Pioglitazone inhibits the reaction [Vehicle Emissions results in increased positive regulation of microglial cell activation], in Microglia, Cells, Cultured (PMID 27543421)
- Pioglitazone inhibits the reaction [[Vehicle Emissions results in increased positive regulation of microglial cell activation] which results in increased positive regulation of neuron death], in Cerebellar Cortex, Neurons, Cells, Cultured (PMID 27543421)
- Vehicle Emissions results in increased positive regulation of microglial cell activation, in Microglia, Cells, Cultured (PMID 27543421)
- Vehicle Emissions results in increased positive regulation of microglial cell activation, in Olfactory Bulb (PMID 27865893)
- Vehicle Emissions results in increased positive regulation of microglial cell activation, in Hippocampus (PMID 27865893)
- [Vehicle Emissions results in increased positive regulation of microglial cell activation] which results in increased positive regulation of neuron death, in Cerebellar Cortex, Neurons, Cells, Cultured (PMID 27543421)
- CCR2 gene mutant form inhibits the reaction [Vehicle Emissions results in increased positive regulation of monocyte extravasation], in Lung, Dendritic Cells (PMID 21906792)
- CCR6 gene mutant form inhibits the reaction [Vehicle Emissions results in increased positive regulation of monocyte extravasation], in Lung, Dendritic Cells (PMID 21906792)
- Vehicle Emissions results in increased positive regulation of monocyte extravasation, in Lung, Dendritic Cells (PMID 21906792)
- [Vehicle Emissions results in increased abundance of Particulate Matter] promotes the reaction [OVAL protein results in increased positive regulation of natural killer cell cytokine production], in Spleen, Killer Cells, Natural (PMID 24365139)
- [Vehicle Emissions results in increased abundance of Particulate Matter] promotes the reaction [OVAL protein results in increased positive regulation of neutrophil chemotaxis], in Lung, Neutrophils (PMID 24365139)
- Vehicle Emissions results in increased positive regulation of reactive oxygen species biosynthetic process, in Microglia, Cells, Cultured (PMID 27543421)
- [Vehicle Emissions results in increased positive regulation of reactive oxygen species biosynthetic process] which results in increased abundance of Reactive Oxygen Species, in RAW 264.7 Cells (PMID 32007923)
- [Vehicle Emissions results in increased abundance of Particulate Matter] promotes the reaction [OVAL protein results in increased positive regulation of T-helper 17 type immune response], in Lung, Th17 Cells (PMID 24365139)
- [Vehicle Emissions results in increased abundance of Particulate Matter] promotes the reaction [OVAL protein results in increased positive regulation of T-helper 2 cell cytokine production], in Lung, Th2 Cells (PMID 24365139)
- [Streptozocin co-treated with Vehicle Emissions] affects positive regulation of tumor necrosis factor production, in Lung (PMID 23147376)
- Gonadal Hormones deficiency promotes the reaction [Vehicle Emissions results in increased positive regulation of vascular permeability], in Cerebral Cortex, Microvessels (PMID 33373663)
- Vehicle Emissions promotes the reaction [Gonadal Hormones deficiency results in increased positive regulation of vascular permeability], in Cerebral Cortex, Microvessels (PMID 33373663)
- Vehicle Emissions results in increased positive regulation of vascular permeability, in Cerebral Cortex, Microvessels (PMID 33373663)
- Vehicle Emissions results in increased protein modification process, in Lung (PMID 30801928)
- Vehicle Emissions results in increased protein modification process, in Blood (PMID 30801928)
- [Vehicle Emissions results in increased protein modification process] which results in increased abundance of Citrulline, in Lung (PMID 30801928)
- [Vehicle Emissions results in increased protein modification process] which results in increased abundance of Citrulline, in Blood (PMID 30801928)
- [Vehicle Emissions results in increased abundance of Particulate Matter] which affects protein oxidation, in Heart (PMID 29709705)
- [Vehicle Emissions results in increased abundance of Particulate Matter] which affects protein oxidation, in Liver (PMID 29709705)
- [Vehicle Emissions results in increased abundance of Particulate Matter] which affects protein oxidation, in Lung (PMID 29709705)
- Glutathione inhibits the reaction [[[Vehicle Emissions results in increased abundance of Particulate Matter] which results in decreased protein sulfhydration] which results in decreased expression of ATP5F1A protein modified form], in Testis, Epithelial Cells, Cell Line, Transformed (PMID 38768936)
- GYY 4137 inhibits the reaction [[[Vehicle Emissions results in increased abundance of Particulate Matter] which results in decreased protein sulfhydration] which results in decreased expression of ATP5F1A protein modified form], in Testis, Epithelial Cells, Cell Line, Transformed (PMID 38768936)
- [Vehicle Emissions results in increased abundance of Particulate Matter] which results in decreased protein sulfhydration, in Testis, Epithelial Cells, Cell Line, Transformed (PMID 38768936)
- [[Vehicle Emissions results in increased abundance of Particulate Matter] which results in decreased protein sulfhydration] which results in decreased expression of ATP5F1A protein modified form, in Testis, Epithelial Cells, Cell Line, Transformed (PMID 38768936)
- Vehicle Emissions results in increased reactive oxygen species biosynthetic process, in Lung (PMID 30641076)
- [APOE protein affects the susceptibility to Vehicle Emissions] which results in increased reactive oxygen species metabolic process, in Aorta (PMID 19150882)
- Glutathione inhibits the reaction [[[Vehicle Emissions results in increased abundance of Particulate Matter] which results in increased reactive oxygen species metabolic process] which results in increased abundance of Reactive Oxygen Species], in Testis, Epithelial Cells, Cell Line, Transformed, Intracellular Space (PMID 38768936)
- GYY 4137 inhibits the reaction [[[Vehicle Emissions results in increased abundance of Particulate Matter] which results in increased reactive oxygen species metabolic process] which results in increased abundance of Reactive Oxygen Species], in Testis, Epithelial Cells, Cell Line, Transformed, Intracellular Space (PMID 38768936)
- tempol inhibits the reaction [[APOE protein affects the susceptibility to Vehicle Emissions] which results in increased reactive oxygen species metabolic process], in Aorta (PMID 19150882)
- [Vehicle Emissions results in increased abundance of Particulate Matter] which results in increased reactive oxygen species metabolic process, in Myocytes, Cardiac, Cell Line (PMID 36246901)
- [Vehicle Emissions results in increased abundance of Particulate Matter] which results in increased reactive oxygen species metabolic process, in Testis, Epithelial Cells, Cell Line, Transformed (PMID 38768936)
- [[Vehicle Emissions results in increased abundance of Particulate Matter] which results in increased reactive oxygen species metabolic process] which results in increased abundance of Reactive Oxygen Species, in Myocytes, Cardiac, Cell Line, Intracellular Space (PMID 36246901)
- [[Vehicle Emissions results in increased abundance of Particulate Matter] which results in increased reactive oxygen species metabolic process] which results in increased abundance of Reactive Oxygen Species, in Testis, Epithelial Cells, Cell Line, Transformed, Intracellular Space (PMID 38768936)
- Vehicle Emissions results in increased reactive oxygen species metabolic process, in Cell Line, Tumor (PMID 16298680)
- Dietary Fats promotes the reaction [[Gasoline co-treated with Vehicle Emissions] affects regulation of blood-brain barrier permeability], in Blood-Brain Barrier, Endothelial Cells, Astrocytes, Cells, Cultured (PMID 31132127)
- [Gasoline co-treated with Vehicle Emissions] affects regulation of blood-brain barrier permeability, in Blood-Brain Barrier, Cells, Cultured (PMID 31132127)
- Losartan inhibits the reaction [Dietary Fats promotes the reaction [[Gasoline co-treated with Vehicle Emissions] affects regulation of blood-brain barrier permeability]], in Blood-Brain Barrier, Endothelial Cells, Astrocytes, Cells, Cultured (PMID 31132127)
- Vehicle Emissions affects regulation of DNA methylation, in Brain (PMID 25560391)
- [Vehicle Emissions results in increased abundance of Particulate Matter] which affects regulation of mitochondrial membrane potential, in Myocytes, Cardiac, Cell Line, Mitochondria (PMID 36246901)
- [Vehicle Emissions results in increased abundance of Particulate Matter] which affects regulation of mitochondrial membrane potential, in Testis, Epithelial Cells, Cell Line, Transformed, Mitochondria (PMID 38768936)
- [Streptozocin co-treated with Vehicle Emissions] affects response to oxidative stress, in Lung (PMID 23147376)
- [Vehicle Emissions results in increased abundance of Particulate Matter] which results in decreased superoxide dismutase activity, in Testis, Epithelial Cells, Cell Line, Transformed (PMID 38768936)
- Vehicle Emissions results in increased superoxide dismutase activity, in Lung (PMID 30641076)
- [Vehicle Emissions results in increased abundance of Ozone] which results in increased T cell extravasation, in Pulmonary Alveoli (PMID 21355040)
- [Vehicle Emissions results in increased abundance of Particulate Matter] which results in increased T cell migration, in Lung, CD8-Positive T-Lymphocytes (PMID 25848680)
- Vehicle Emissions results in increased triglyceride biosynthetic process, in Plasma (PMID 31340670)
- Vehicle Emissions results in increased triglyceride biosynthetic process, in Liver (PMID 31340670)
- [GCLM gene mutant form affects the susceptibility to Vehicle Emissions] affects the reaction [Acetylcholine results in increased vasodilation], in Aorta (PMID 23808636)
